Transcription factor: Sp7 (Sp7 transcription factor 7)
Organism: Mus musculus
Source: TRRUST v2
Content: regulatory links found by sentence-based text mining and checked by hand

Activated targets (9):
- Bglap2 (bone gamma-carboxyglutamate protein 2): PMID 21820092, 24106268
- Col5a1 (collagen, type V, alpha 1): PMID 20888414
- Col5a3 (collagen, type V, alpha 3): PMID 20206127, 20888414
- Dkk1 (dickkopf WNT signaling pathway inhibitor 1): PMID 18458345, 22459449
- Dspp (dentin sialophosphoprotein): PMID 19783797, 23430263
- Gja3 (gap junction protein, alpha 3): PMID 23376077
- Ifitm5 (interferon induced transmembrane protein 5): PMID 23530031
- Satb2 (special AT-rich sequence binding protein 2): PMID 21828043
- Sp7 (Sp7 transcription factor 7): PMID 20816666

Repressed targets (1):
- Mir93 (microRNA 93): PMID 22467200

Targets reported both ways (1):
- Sost (sclerostin): PMID 20816666

Targets, direction not stated (6):
- Vegfa (vascular endothelial growth factor A): PMID 22750006
- Ctnnb1 (catenin beta 1): PMID 18458345
- Bglap (bone gamma carboxyglutamate protein): PMID 21820092
- Dmp1 (dentin matrix protein 1): PMID 23430263
- Ibsp (integrin binding sialoprotein): PMID 24106268
- Spp1 (secreted phosphoprotein 1): PMID 24106268
